Pathway figure: The cAMP response element binding protein (CREB)-CCAAT enhancer binding protein (C/EBP) pathway activated during memory formation
Paper: Memory enhancement: consolidation, reconsolidation and insulin-like growth factor 2. Cristina M. Alberini, et al. Trends Neurosci. ;35(5):274-283. PMC3348400, Figure 1

Caption: Schematic representation of the cAMP response element binding protein (CREB)-CCAAT enhancer binding protein (C/EBP) pathway activated during memory formation. Neurotransmitters, growth factors, and membrane depolarization are examples of the stimuli that activate intracellular signal transduction pathways that can lead to the activation of the CREB-dependent pathway. Growth factors, signal via receptor tyrosine kinase (RTK), which upon ligand binding and dimerization, induces activation of two pathways: the Ras/Raf/ mitogen-activated protein kinase (MAPK)/ MAP kinase kinase (MEK) and the phosphoinositide 3-kinase (PI3K)-dependent pathways. Activations of these pathways recruit additional protein kinases including p90 ribosomal S6 kinase (RSK2) and mitogen- and stress-activated protein kinase (MSK) for the MAPK-dependent pathway and Akt and p70S6 kinase(p70S6K) for the PI3K-dependent pathway to catalyze phosphoryation of CREB (pCREB) in its Ser-133 residue, which is an important step for its activation . CREB phosphoryation can also be achieved by many neurotransmitters binding to their receptors. Via these receptors, neurotransmitters can couple of cyclic adenosine monophosphate (cAMP) by regulating adenylyl cyclase activity. cAMP recruits protein kinase A (PKA) as the main kinase for CREB phosphorylation. Phosphodiesterase (PDE) can catalyze the hydrolysis of cAMP and inhibit its signaling. Additionally, increases in intracellular Ca2+ influx through voltage- or ligand-gated cation channels such as voltage-sensitive calcium channels (VSCCs) or NMDA receptors (NMDARs) can also lead to CREB phosphorylation via different calcium-dependent protein kinases . Once phosphorylated, CREB recruits its transcription coactivator CREB-binding protein (CBP) to promote transcription . The functional activation of CREB leads to the expression of target genes, among which are immediate early genes (IEGs), such as the transcription factor C/EBP , , which, in turn, regulates the expression of late response genes including insulin-like growth factor 2 (IGF-2) . Transcriptional regulation is further regulated by the chromatin state. In general, histone acetyl transferases (HATs) acetylate histone tails and promote a relaxed chromatin state and transcription. Histone deacetylases (HDACs), on the other hand, de-acetylate histones and promote a condensed chromatin state and genes silencing . Abbreviations: AC,, adenylyl cyclase; ATP, adenosine triphosphate.
